Mechanisms involved in the interactions between autophagy and inhibitory cytokines
Interactions between Autophagy and Inhibitory Cytokines. Tian-tian Wu, et al. Int J Biol Sci. 2016;12(7):884-897. PMC4910606, Figure 3

Mechanisms involved in the interactions between autophagy and inhibitory cytokines. (a) IL-10 contributes to activation of the JAK-STAT3 and PI3K-Akt-mTORC1 pathways and thus inhibits autophagy. (b) TGF-β induces autophagy through multiple mechanisms, including intervention in the TAK1-MKK3-p38 MAPK signaling pathway and regulation of PED/PEA-15, ROS, and PP2A/FoxO1. However, TGF-β can also inhibit the BECN1 promotor and thus reduce autophagy. Autophagy limits TGF-β production through lysosomal degradation and may negatively regulate TGF-β signaling through p62 degradation. (c) IL-27 activates mTOR and Mcl-1 and negatively regulates autophagy. (d) IL-37 inhibits mTOR and may have potential negative effects on autophagy.
